EC 6.3.5.12: Ni-sirohydrochlorin a,c-diamide synthase

Class: Ligases (EC 6.-.-.-) > Forming carbon-nitrogen bonds (EC 6.3.-.-) > Carbon--nitrogen ligases with glutamine as amido-N-donor (EC 6.3.5.-)
Reaction catalysed:
- Ni-sirohydrochlorin + 2 L-glutamine + 2 ATP + 2 H2O = Ni-sirohydrochlorin a,c-diamide + 2 L-glutamate + 2 ADP + 2 phosphate + 2 H(+)
Rhea reactions: Ni-sirohydrochlorin + 2 L-glutamine + 2 ATP + 2 H2O = Ni-sirohydrochlorin a,c-diamide + 2 L-glutamate + 2 ADP + 2 phosphate + 2 H(+) (RHEA:52896)
Comments:
- The enzyme, studied from the methanogenic archaeon Methanosarcina acetivorans, participates in the biosynthesis of the nickel-containing tetrapyrrole cofactor coenzyme F430, which is required by EC 2.8.4.1.
Cofactors recorded on its proteins: Mg(2+) (9)
Pathways recorded on its proteins:
- Cofactor biosynthesis; adenosylcobalamin biosynthesis; cob(II)yrinate a,c-diamide from sirohydrochlorin (anaerobic route) (9)

Swiss-Prot proteins (9 in 9 organisms):
- Methanobrevibacter smithii (strain ATCC 35061 / DSM 861 / OCM 144 / PS): cbiA (A5UMJ2)
- Methanocaldococcus jannaschii (strain ATCC 43067 / DSM 2661 / JAL-1 / JCM 10045 / NBRC 100440) (Methanococcus jannaschii): cbiA (Q58816)
- Methanococcus maripaludis (strain C5 / ATCC BAA-1333): cbiA (A4FW46)
- Methanococcus maripaludis (strain C7 / ATCC BAA-1331): cbiA (A6VH63)
- Methanococcus vannielii (strain ATCC 35089 / DSM 1224 / JCM 13029 / OCM 148 / SB): cbiA (A6UQC1)
- Methanosarcina acetivorans (strain ATCC 35395 / DSM 2834 / JCM 12185 / C2A): cbiA (Q8TK00)
- Methanosarcina barkeri (strain Fusaro / DSM 804): cbiA (Q46FL0)
- Methanosphaera stadtmanae (strain ATCC 43021 / DSM 3091 / JCM 11832 / MCB-3): cbiA (Q2NHQ3)
- Methanothermobacter thermautotrophicus (strain ATCC 29096 / DSM 1053 / JCM 10044 / NBRC 100330 / Delta H) (Methanobacterium thermoautotrophicum): cbiA (O27509)
